Transferred to 3.5.99.7
EC 4.1.99.4
Class: Lyases > Carbon-carbon lyases > Other carbon-carbon lyases

## Comment
* Transferred entry: 1-aminocyclopropane-1-carboxylate deaminase. Now EC 3.5.99.7, 1-aminocyclopropane-1-carboxylate deaminase

## History
* EC 4.1.99.4 created 1981, deleted 2002
